Kinetic measurements of one enzymatic reaction
Homo sapiens: exo-alpha-sialidase (EC 3.2.1.18). Source: Human placental sialidase: further purification and characterization (PMID 3360767).
  - forward direction; tissue placenta; pH 4.5, 37 °C; concentration(Transferrin) 0.0007 to 0.002 M, Km(Transferrin) 0.00239 M
Homo sapiens: exo-alpha-sialidase (EC 3.2.1.18). Source: Human placental sialidase: partial purification and characterization (PMID 3654592).
  - forward direction; tissue placenta; rate law Michaelis-Menten; pH 4.5, 37 °C; Km(Transferrin) 0.00239 M, concentration(Transferrin) 0.0007 to 0.002 M
Homo sapiens: exo-alpha-sialidase (EC 3.2.1.18), NEU2 (Q9Y3R4). Source: Properties of recombinant human cytosolic sialidase HsNEU2. The enzyme hydrolyzes monomerically dispersed GM1 ganglioside molecules (PMID 14613940).
  - forward direction

Reaction: H2O + Transferrin <-> N-Acetylneuraminate + Transferrin (SABIO-RK)